MNXR177065: RXN-8063.c

Reaction: H(+) + 15,17(3)-seco-F430-17(3)-acid = coenzyme F430 + H2O
Mass and charge balanced.
Compounds:
- H(+) (MNXM1; mnx:PROTON), H, charge 1, SMILES [H+]
- 15,17(3)-seco-F430-17(3)-acid (MNXM7345; chebi:136888), C42H47N6NiO14, charge -5, SMILES C[C@@]12CC(=O)N[C@@]13C[C@H]1[C@@H](CCC(=O)[O-])[C@](C)(CC(N)=O)C4=[N+]1[Ni-2]15N6C(=CC7=[N+]1[C@H](C4)[C@@H](CC(=O)[O-])[C@@H]7CCC(=O)[O-])[C@@H](CCC(=O)[O-])[C@H](CC(=O)[O-])C6=CC(=[N+]35)[C@H]2CCC(=O)[O-]
- coenzyme F430 (MNXM726722; chebi:60540), C42H46N6NiO13, charge -4, SMILES C[C@@]12CC(=O)N[C@@]13C[C@H]1[C@@H](CCC(=O)[O-])[C@](C)(CC(N)=O)C4=[N+]1[Ni-2]15N6C(=CC(=[N+]31)[C@H]2CCC(=O)[O-])[C@@H](CC(=O)[O-])[C@H](CCC(=O)[O-])C6=C1C(=O)CC[C@@H]2C1=[N+]5[C@H](C4)[C@H]2CC(=O)[O-]
- H2O (WATER; mnx:WATER), H2O, charge 0, SMILES [H]O[H]

The same reaction in each source database:
- ModelSEED rxn24591 (RXN-8063.c): 2 H+ + factor F430 seco-precursor = H2O + Factor F430
